Pathway figure: Targeting the p53 signaling pathway in cancer therapy - The promises, challenges, and perils
Paper: Targeting the p53 signaling pathway in cancer therapy - The promises, challenges, and perils. Alexander H. Stegh. Expert Opin Ther Targets. 2012 Jan;16(1):67-83. PMC3291789, F2

Caption: Depicted are the five classes of p53-targeting therapeutics, i.e., genetherapeutic agents to delivery p53 via adenoviral transduction into p53-deficient cancer cells; anti-sense oligonucleotides targeting Mdm2; small molecules targeting wild-type p53 (i.e., compounds that liberate p53 from a inhibitory p53:Mdm24 complexes); small molecules targeting mutant p53 to restore its native conformation, and transactivational activity; and vaccination approaches (i.e., p53-SLP, a mixture of overlapping p53 peptides representing amino acids 70 to 248 used in conjunction with montanide, a water in oil emulsions as adjuvant; INGN-225, a vaccine utilizing p53-peptide transfected dendritic cells; and ALT-801, an interleukin-2-T cell receptor fusion protein directed against MHC-presented p53 peptides). RITA, reactivation of p53 and induction of tumor cell apoptosis; PRIMA, p53 reactivation and induction of massive apoptosis-1; MIRA-3, mutant p53 reactivation and induction of rapid apoptosis; STIMA, SH group targeting and induction of massive apoptosis; RETRA, reactivation of transcriptional reporter activity.
